Ortholog: low-density lipoprotein receptor-related protein 1 (alpha-2-macroglobulin receptor)
KEGG ortholog K04550
Symbol: LRP1, CD91

Pathways
  Efferocytosis (map04148)
  Cholesterol metabolism (map04979)
  Alzheimer disease (map05010)
  Malaria (map05144)

Diseases
  Keratosis pilaris atrophicans (H00750)
  Developmental dysplasia of the hip (H02816)

Functional classification
  KEGG Orthology (KO) > Brite Hierarchies > Protein families: genetic information processing > Membrane trafficking
  KEGG Orthology (KO) > Brite Hierarchies > Protein families: signaling and cellular processes > CD molecules
  Membrane trafficking > Endocytosis > Clathrin-mediated endocytosis > Low-density lipoprotein receptor (LDLR) family proteins
  CD molecules > Proteins

Genes in model organisms
  Homo sapiens (human): LRP1
  Mus musculus (house mouse): Lrp1
  Drosophila melanogaster (fruit fly): LRP1
  Caenorhabditis elegans (nematode): lrp-2
  Rattus norvegicus (rat): Lrp1
  Danio rerio (zebrafish): lrp1aa, lrp1ab

Cross-references
  GO: 0005041 0016964 0030226

References
  Herz J et al. Surface location and high affinity for calcium of a 500-kd liver membrane protein closely related to the LDL-receptor suggest a physiological role as lipoprotein receptor. EMBO J 7:4119-27 (1988) PMID:3266596
  Kristensen T et al. Evidence that the newly cloned low-density-lipoprotein receptor related protein (LRP) is the alpha 2-macroglobulin receptor. FEBS Lett 276:151-5 (1990) PMID:1702392
